Organism: Homo sapiens
EC: 1.1.1.105, 1.1.1.209, 1.1.1.239, 1.1.1.53, 1.1.1.62
Location: Peripheral membrane protein; Peripheral membrane protein; Lumenal side; Microsome membrane; Early endosome membrane; Lumenal side (Potential)
General function: Involved in oxidoreductase activity
Specific function: NAD-dependent oxidoreductase with broad substrate specificity that shows both oxidative and reductive activity (in vitro). Has 17-beta-hydroxysteroid dehydrogenase activity towards various steroids (in vitro). Converts 5-alpha-androstan-3-alpha,17-beta-diol to androsterone and estradiol to estrone (in vitro). Has 3-alpha-hydroxysteroid dehydrogenase activity towards androsterone (in vitro). Has retinol dehydrogenase activity towards all-trans-retinol (in vitro). Can convert androsterone to epi-androsterone. Androsterone is first oxidized to 5-alpha-androstane-3,17-dione and then reduced to epi-andosterone. Can act on both C-19 and C-21 3-alpha-hydroxysteroids.
Domains: adh_short (PF00106)

## Reactions
Estradiol + NAD(P)(+) = Estrone + NAD(P)H (experimental data)
All-trans-retinol-[cellular-retinol-binding-protein] + NAD = all-trans-retinal-[cellular-retinol-binding-protein] + NADH (experimental data)
reaction R01836 (experimental data)
reaction R02124 (experimental data)
reaction R02352 (experimental data)
reaction R02353 (experimental data)
reaction R04681 (experimental data)
reaction R04682 (experimental data)
reaction R08945 (experimental data)
11beta,17beta-Dihydroxy-4-androsten-3-one + NADP = 11b-Hydroxyandrost-4-ene-3,17-dione + NADPH+Hydrogen Ion (experimental data; R08980)

## Pathways
Retinol metabolism (map00830); Steroid hormone biosynthesis (map00140)

## Associated metabolites
NAD; NADH; Estradiol; Succinic acid (PMID 15639001, 15646028, 15713802, 16371358, 16405730); Estrone; Testosterone; Androstenedione; Hydrogen Ion; Vitamin A; Retinal; NADP; NADPH; Estriol; 16b-Hydroxyestrone; 11beta,17beta-Dihydroxy-4-androsten-3-one; 11b-Hydroxyandrost-4-ene-3,17-dione

## Gene Ontology
Biological process: androgen catabolic process; androgen biosynthetic process
Cellular component: endoplasmic reticulum; intracellular; early endosome membrane
Function: catalytic activity; binding; oxidoreductase activity
Molecular function: electron carrier activity; testosterone dehydrogenase (NAD+) activity; oxidoreductase activity; retinol dehydrogenase activity; estradiol 17-beta-dehydrogenase activity; nucleotide binding
Process: metabolic process; oxidation reduction

## References
PMID 15489334, PMID 9188497, PMID 10896656, PMID 11360992, PMID 11513953

Protein: 17-beta-hydroxysteroid dehydrogenase type 6 (gene HSD17B6, UniProt O14756, HMDBP02862, locus 12q13); also called 17-beta-HSD 6, 17-beta-HSD6, 3-alpha->beta-HSE, 3-alpha->beta-hydroxysteroid epimerase, Oxidative 3-alpha hydroxysteroid dehydrogenase